(S)-3-hydroxy-(9Z)-octadecenoyl-CoA (cpd34075) in ModelSEED biochemistry

formula C39H64N7O18P3S, charge -4, mass 1043.952; SMILES CCCCCCCC/C=C\CCCCC[C@H](O)CC(=O)SCCNC(=O)CCNC(=O)[C@H](O)C(C)(C)COP(=O)([O-])OP(=O)([O-])OC[C@H]1O[C@@H](n2cnc3c(N)ncnc32)[C@H](O)[C@@H]1OP(=O)([O-])[O-]; InChIKey LHAYYTCFPMUQNR-DFXYPYGHSA-J

Synonyms: (3S)-3-hydroxyoleoyl-coenzyme A(4-); (3S)-hydroxy-(9Z-octadecenoyl)-CoA; (3S,9Z)-3-hydroxyoctadec-9-enoyl-CoA(4-); (3S,9Z)-3-hydroxyoctadec-9-enoyl-coenzyme A(4-); (S)-3-hydroxy-18:1-delta9-CoA; (S)-3-hydroxy-9-cis-octadecenoyl-CoA

MetaCyc CPD-19171; ChEBI 87687

Consumed in:
- (S)-3-hydroxy-(9Z)-octadecenoyl-CoA <=> H2O + (2E,9Z)-octadecenoyl-CoA (rxn40905)
- NAD + (S)-3-hydroxy-(9Z)-octadecenoyl-CoA <=> NADH + H+ + 3-oxo-(9Z)-octadecenoyl-CoA (rxn42329)